Regulon: PipR regulon
Organism: Lactococcus lactis subsp. cremoris SK11
Source: RegPrecise 3
Regulator type: Transcription factor
Size: 1 genes in 1 operons
Method: comparative genomics reconstruction; positions are relative to the first gene's start codon
Biological process: Phage infection protein
Regulator family: TetR
Regulator locus tag: LACR_0956
Regulog: PipR - Streptococcaceae

Regulated operons:
Operon pipR
  Site: TATGGACACAACGTCCAAA at -146 (score 5.3)
  pipR (LACR_0956): Transcriptional regulator, TetR family
